25-methoxyldammarane-3,12,20-triol
Mus musculus, Comparative Toxicogenomics Database, MeSH C557882

25-methoxyldammarane-3,12,20-triol results in decreased expression of protein:
- Bcl2, Birc5, Xiap (PMID 21924252)

25-methoxyldammarane-3,12,20-triol results in increased cleavage of protein:
- Casp3 (PMID 21924252)

25-methoxyldammarane-3,12,20-triol affects the expression of protein modified form:
- Cflar (PMID 21924252)

25-methoxyldammarane-3,12,20-triol results in increased degradation of protein:
- Nfkbia (PMID 21924252)

25-methoxyldammarane-3,12,20-triol affects the localization of protein:
- Rela (PMID 21924252)

Interactions in context:
- 25-methoxyldammarane-3,12,20-triol inhibits the reaction [TNF protein results in increased expression of ACTA2 protein] (PMID 21924252)
- 25-methoxyldammarane-3,12,20-triol inhibits the reaction [TNF protein results in increased expression of TGFB1 protein] (PMID 21924252)
- 25-methoxyldammarane-3,12,20-triol inhibits the reaction [TNF protein results in increased expression of TIMP1 protein] (PMID 21924252)
